Relations of Homo sapiens taurochenodeoxycholate in HumanCyc, through Pathway Commons
Pathway Commons derived these pairs by rule from the database's reactions. Any PMIDs belong to those reactions, and may not test the pair.

taurochenodeoxycholate is produced from chenodeoxycholoyl-CoA(4-); taurine zwitterion.